Lipid-linked-mannosyl-oligos (cpd27413) in ModelSEED biochemistry

Synonyms: a lipid-linked D-mannose-oligosaccharide

MetaCyc Lipid-linked-mannosyl-oligos

Consumed in:
- GDP-mannose + Lipid-linked-mannosyl-oligos <=> Lipid-linked-16-mannosyl-mannose-oligos (rxn17581, EC 2.4.1.232)
- GDP-mannose + Lipid-linked-mannosyl-oligos <=> Lipid-linked-13-mannosyl-mannose-oligos (rxn27513, EC 2.4.1.132)